Reaction: diphosphate (MNXM11) + a 2-thiouridine34 in tRNA (MNXM22213) + AMP (MNXM728294) + [Protein]-L-cysteine (MNXM73306) + Acceptor (MNXM8975) = [Protein]-S-sulfanyl-L-cysteine (MNXM163257) + a uridine34 in tRNA (MNXM22235) + a reduced two electron carrier (MNXM36) + ATP (MNXM3)
Not balanced or not checked.

The same reaction in each source database:
- MetaCyc: a uridine34 in tRNA + a [protein]-S-sulfanyl-L-cysteine + ATP + a reduced two electron carrier => a 2-thiouridine34 in tRNA + a [protein]-L-cysteine + AMP + diphosphate + an oxidized electron carrier + H+

Names: tRNA-uridine 2-sulfurtransferase
EC numbers: 2.8.1.13 (tRNA-uridine 2-sulfurtransferase)
Source identifiers: MetaCyc RXN-16820
MetaNetX MNXR120407
